Reaction: H(+) (MNXM1) + sarcosine (MNXM300) + Thioredoxin (MNXM741334) + phosphate (MNXM9) = methylamine (MNXM255) + acetyl phosphate (MNXM280) + Thioredoxin disulfide (MNXM729077) + H2O (WATER)
Mass and charge balanced.
Compounds:
- H(+) (MNXM1; mnx:PROTON), H, charge 1, SMILES [H+]
- sarcosine (MNXM300; chebi:57433), C3H7NO2, charge 0, SMILES C[NH2+]CC(=O)[O-]
- Thioredoxin (MNXM741334; keggC:C00342), C10H14N4O4S2*4, charge 0, SMILES [*]N[C@@H](CS)C(=O)N[C@@H]([*])C(=O)N[C@@H]([*])C(=O)N[C@@H](CS)C([*])=O
- phosphate (MNXM9; chebi:43474), HO4P, charge -2, SMILES [H]OP(=O)([O-])[O-]
- methylamine (MNXM255; chebi:59338), CH6N, charge 1, SMILES [H]C([H])([H])[N+]([H])([H])[H]
- acetyl phosphate (MNXM280; chebi:22191), C2H3O5P, charge -2, SMILES CC(=O)OP(=O)([O-])[O-]
- Thioredoxin disulfide (MNXM729077; keggC:C00343), C10H12N4O4S2*4, charge 0, SMILES [*]N[C@H]1CSSC[C@@H](C([*])=O)NC(=O)[C@H]([*])NC(=O)[C@H]([*])NC1=O
- H2O (WATER; mnx:WATER), H2O, charge 0, SMILES [H]O[H]

The same reaction in each source database:
- KEGG: Acetyl phosphate + Methylamine + Thioredoxin disulfide + H2O <=> Sarcosine + Orthophosphate + Thioredoxin

Names: acetyl-phosphate methylamine:thioredoxin disulfide oxidoreductase (N-methylglycine-forming); sarcosine reductase
EC numbers: 1.21.4.3 (sarcosine reductase)
Source identifiers: KEGG R07227
MetaNetX MNXR149819
